A KEGG ortholog group

Reactions catalysed:
* Phenylpropanoate + Oxygen + NADH + H+ <=> cis-3-(Carboxy-ethyl)-3,5-cyclo-hexadiene-1,2-diol + NAD+ (R06782)
* trans-Cinnamate + Oxygen + NADH + H+ <=> cis-3-(3-Carboxyethenyl)-3,5-cyclohexadiene-1,2-diol + NAD+ (R06783)

Pathways:
* Phenylalanine metabolism (map00360)
* Metabolic pathways (map01100)
* Microbial metabolism in diverse environments (map01120)
* Degradation of aromatic compounds (map01220)

Modules:
* Trans-cinnamate degradation, trans-cinnamate => acetyl-CoA (M00545)

Functional classification:
* Enzymes > 1. Oxidoreductases > 1.14  Acting on paired donors, with incorporation or reduction of molecular oxygen > 1.14.12  With NADH or NADPH as one donor, and incorporation of two atoms of oxygen into the other donor > 1.14.12.19  3-phenylpropanoate dioxygenase
* Dioxygenases [br01602.html] > Dioxygenases in aromatic ring cleavage

Name of this ortholog: 3-phenylpropionate/trans-cinnamate dioxygenase subunit alpha
KEGG ortholog K05708
Symbol: hcaE, hcaA1
EC: 1.14.12.19

Genes in model organisms:
* Escherichia coli K-12 MG1655: hcaE

Cross-references:
* COG: COG4638
* GO: 0008695

References:
* Diaz E et al. Characterization of the hca cluster encoding the dioxygenolytic pathway for initial catabolism of 3-phenylpropionic acid in Escherichia coli K-12. J Bacteriol 180:2915-23 (1998) PMID:9603882
